SQDG (cpd14231) in ModelSEED biochemistry

formula C11H15O12R2S, charge -1, mass 373.0; SMILES *C(=O)OC[C@H](CO[C@H]1O[C@H](CS(=O)(=O)[O-])[C@@H](O)[C@H](O)[C@H]1O)OC(*)=O

Synonyms: 1,2-Diacyl-3-(6-sulfo-alpha-D-quinovosyl)-sn-glycerol; 1,2-di-O-acyl-3-O-(6-deoxy-6-sulfo-alpha-D-glucopyranosyl)-sn-glycerol(1-); 1,2-diacyl-3-(6-deoxy-6-sulfo-alpha-D-glucopyranosyl)-sn-glycerol(1-); Sulfoquinovosyldiacylglycerol; a 6-sulfo-alpha-D-quinovosyldiacylglycerol; a sulfoquinovosyldiaclyglycerol (32:0); a sulfoquinovosyldiaclyglycerol (32:1); a sulfoquinovosyldiaclyglycerol (32:2)

KEGG C13508; MetaCyc SQDG-32-0, SQDG-32-1, SQDG-32-2; ChEBI 131487

Formed in:
- UDP-6-sulfoquinovose + 1,2-Diacyl-sn-glycerol <=> UDP + H+ + SQDG (rxn07172, EC 2.4.1.-)
- UDP-6-sulfoquinovose + 1,2-Diacyl-sn-glycerol <=> UDP + H+ + SQDG (rxn39776)
- UDP-6-sulfoquinovose + a 1,2-diacyl-sn-glycerol <=> UDP + H+ + SQDG (rxn52809)
Consumed in:
- H2O + SQDG <=> 6-sulfo-alpha-D-quinovose + a 1,2-diacyl-sn-glycerol (rxn52808)